Text mining of the figure suggests these Homo sapiens genes: CYP7A1, CYP8B1, CYP27A1

Caption: Species differences in bile acid synthesis. (A) The classic bile acid synthesis pathway: cholesterol 7α-hydroxylase (CYP7A1) converts cholesterol to 7α-hydroxycholesterol (7α-HOC). The sterol 12α-hydroxylase (CYP8B1) converts the intermediate 7α-hydroxy-4 cholesten-3-one (C4) to 7α, 12α-dihydroxy-4-cholesten-3-one, eventually leading to synthesis of cholic acid (CA). C4 can also be eventually converted to chenodeoxycholic acid (CDCA). The mitochondrial sterol 27-hydroxylase (CYP27A1) catalyses the steroid side-chain oxidation of CA and CDCA. The alternative bile acid synthesis pathway: CYP27A1 converts cholesterol to 27-hydroxycholesterol (27-HOC), which mainly leads to the synthesis of CDCA. In mouse liver, CYP2C70 converts CDCA to α-MCA, which can be epimerized to β-MCA. In small and large intestine, bacterial bile salt hydrolase (BSH) deconjugates bile acids. Bacterial 7-dehydroxylase dehydroxylates CA to produce deoxycholic acid (DCA) and CDCA to produce lithocholic acid (LCA). Bacterial enzymes also produce secondary bile acids, including ω-muricholic acid (ω-MCA) and ursodeoxycholic acid (UDCA). (B–D) Structure of primary and secondary bile acids
Paper: Bile acids regulation of cellular stress responses in liver physiology and diseases. Tiangang Li, et al. eGastroenterology. 2024 Jun 7;2(2). PMC11257078, F1
Pathway figure: Species differences in bile acid synthesis
